Target: ZBED1
Organism: Homo sapiens
Identifier: O96006
Protein name: E3 SUMO-protein ligase ZBED1

Regulation collected from pathway and interaction resources:
- ATRX (Chromatin remodeler ATRX) activates ZBED1 [SIGNOR; PMID 22021382]
- Signalling regulators without a cited paper, each activates ZBED1: AURKB, CDK4, CDKL5, MAPK1 [Wang]; TNFSF15 [KEGG]
- AR (Androgen receptor) regulates transcription of ZBED1 [HTRIdb; PMID 20610535]
- Binding partners, no direction known: AIRIM [HuRI, IntAct; PMID 21516116, 25416956, 32296183]; EFHC1 [HINT, HuRI, IntAct; PMID 25910212, 32296183]; FANCG [HPRD, SPIKE; PMID 16189514, 16713569]; GPN1 [HPRD, SPIKE; PMID 16189514, 16713569]; GPSM1 [HPRD, SPIKE; PMID 16189514, 16713569]; KDM1A [HuRI, IntAct; PMID 21516116, 32296183]; LRRC20 [HuRI, IntAct; PMID 25416956, 32296183]; NIF3L1 [HPRD, SPIKE; PMID 16189514, 16713569]; NIP7 [HPRD, SPIKE; PMID 16189514, 17145710]; NUDT18 [HPRD, SPIKE; PMID 16189514, 17145710]; PRKAR1A [HINT, IntAct, Lit-BM-17; PMID 33961781, 21900206, 26186194]; PSAP [HPRD, HuRI, IntAct, SPIKE; PMID 16713569, 32296183]; RENBP [HPRD, SPIKE; PMID 16189514, 16713569]; SORBS3 [HPRD, SPIKE; PMID 16189514, 17145710]; SPEF1 [HINT, HPRD, SPIKE; PMID 33961781, 16189514, 16713569]; TRAPPC2 [HuRI, SPIKE; PMID 16189514, 17145710]; UBE2I [HINT, HPRD, SPIKE; PMID 27068747, 16189514, 16713569]; ZBED1 [HINT, HuRI, IntAct; PMID 27068747, 25416956, 32296183]

Intercellular roles and location: intracellular